Progenitor/Stem Cells in Vascular Remodeling during Pulmonary Arterial Hypertension
Progenitor/Stem Cells in Vascular Remodeling during Pulmonary Arterial Hypertension. France Dierick, et al. Cells. 2021 Jun;10(6):1338. PMC8226806, F2

Schematic representation of the main known signaling mechanisms for stem/progenitor cell recruitment during PH. Receptors (CXCR4, CXCR7, BMPR2, TGF-βR, PDGFR, FGFR2, IL-6R, ETR, Fzd, Patch, Notch) and ligands (CXCL12/SDF-1, BMPs, TGF-β, PDGFs, FGF-2, ET-1, Wnt, SHH, Notch ligands, respectively) are represented at the membrane of progenitor/stem cells regulating their mobilization, proliferation, migration, and/or differentiation during PH development. The balance between BMP and TGF-β signaling is disrupted, leading to progenitor/stem cell recruitment and participation in remodeling. Aberrant HIF-1α activation enhances the proliferative responses and differentiation of SPC, SMC, and pericytes to mitogens, such as PDGF and FGF-2 via PDGFR and FGFR2 receptors. Disrupted glucose metabolism with an increase in the O-GlcNAcylation, the glycolysis, and the pentose phosphate pathways could induce progenitor/stem cell recruitment and also participate in the stabilization of HIF-1α. BMP and TGF-β receptors are multimodal receptors consisting of various combinations of type I and type II. BMPR2 and TGF-βRII are represented here. ETR = ETA or ETB receptors. Black arrows represent the increased or decreased activity of pathways observed during PH development. Thick green arrows represent the positive effect of pathways on progenitor/stem cell recruitment or function. Dotted green arrows represent potential regulatory pathways derived from studies in other systems. The red dotted line represents a reduced inhibitory effect of the BMPR2 pathway on progenitor/stem cell recruitment or function.

Text mining of the figure suggests these Homo sapiens genes: CXCL12, CXCR4, MSC, SHH, BMPR2, KLF4, FGFR2, G6PD
